Carbon fixation in photosynthetic organisms and Pyruvate metabolism in Kluyveromyces lactis NRRL Y-1140
Subsystem of OptFlux repository model iOD907, a genome-scale metabolic model of Kluyveromyces lactis NRRL Y-1140. It holds 1 reaction and 1 gene.

1. R00214 C4 ((S)-Malate+NAD+=>Pyruvate+CO2+NADH+H+) (01733), EC 1.1.1.38
   C00003 NAD+ + C00149 (S)-Malate => C00011 CO2 + C00004 NADH + C00080 H+ + C00022 Pyruvate  (mitochondrial)
   Genes: MAE1_KLULA_KLLA0E18635g